Organism: Cereibacter sphaeroides (strain ATCC 17025 / ATH 2.4.3) (Rhodobacter sphaeroides)

Sub-pathway: GMP from XMP (L-Gln route)
Step 1 of 1: GMP synthase [glutamine-hydrolyzing], gene guaA (Rsph17025_1867), UniProt A4WTP4, EC 6.3.5.2
  XMP + L-glutamine + ATP + H2O = GMP + L-glutamate + AMP + diphosphate + 2 H(+) [RHEA:11680]
  Function: Catalyzes the synthesis of GMP from XMP.
  Evidence for the pathway: by sequence model

Pathway: GMP biosynthesis (purine metabolism) in Cereibacter sphaeroides (strain ATCC 17025 / ATH 2.4.3) (Rhodobacter sphaeroides).
